# FRAS1-related extracellular matrix protein 3
KEGG ortholog K23383
Symbol: FREM3

Functional classification:
  KEGG Orthology (KO) > Not Included in Pathway or Brite > Unclassified: signaling and cellular processes > Structural proteins

Genes in model organisms:
  Homo sapiens (human): FREM3
  Mus musculus (house mouse): Frem3
  Rattus norvegicus (rat): Frem3
  Danio rerio (zebrafish): frem3

References:
  Kiyozumi D et al. Frem3, a member of the 12 CSPG repeats-containing extracellular matrix protein family, is a basement membrane protein with tissue distribution patterns distinct from those of Fras1, Frem2, and QBRICK/Frem1. Matrix Biol 26:456-62 (2007) doi:10.1016/j.matbio.2007.03.001
